NPHP4 (nephronophthisis 4)
Signalling relations curated in SPIKE. Organism: Homo sapiens.

Upstream: MYC activates (+) NPHP4 by transcription regulation. MYC putative target genes [Zeller 2006, PMID 17093053]
Interacts with: NPHP1 (IP) [PMID 16713569]